AMP biosynthesis via salvage pathway in Pseudomonas fluorescens (strain Pf0-1)

Class: Purine metabolism

Sub-pathway: AMP from ADP
Step 1 of 1: Adenylate kinase, gene adk (Pfl01_1070), UniProt Q3KHE3, EC 2.7.4.3
  AMP + ATP = 2 ADP [RHEA:12973]
  Location: Cytoplasm
  Function: Catalyzes the reversible transfer of the terminal phosphate group between ATP and AMP. Plays an important role in cellular energy homeostasis and in adenine nucleotide metabolism.
  Evidence for the pathway: by sequence model

Sub-pathway: AMP from adenine
Step 1 of 1: Adenine phosphoribosyltransferase, gene apt (Pfl01_1810), UniProt Q3KFA3, EC 2.4.2.7
  AMP + diphosphate = 5-phospho-alpha-D-ribose 1-diphosphate + adenine [RHEA:16609]
  Location: Cytoplasm
  Evidence for the pathway: by sequence model
